GPNMB
Organism: Homo sapiens
Protein name: Transmembrane glycoprotein NMB

Ligands in cell-cell communication lists:
1. ADAM10 (Disintegrin and metalloproteinase domain-containing protein 10): listed by CellTalkDB, LIANA consensus; PMID 26581806